Ubiquitin E3 ligase (SMURF2, SMAD2), TGF(beta)-dependent
Neogale vison, CORUM

SMURF2 interacts stably with phosphorylated SMAD2 in response to TGF(beta) signaling.

Synonyms: SMURF2-SMAD2 complex, TGF(beta)-dependent
Functions: regulation of RNA biosynthetic process; regulation of transcription, DNA-templated; protein ubiquitination; transforming growth factor beta receptor signaling pathway; nucleus
Cell line: Mv1Lu cells
Purification: anti bait coimmunoprecipitation
Reference: PMID 11389444

Subunits (2):
- SMAD2 (SMAD family member 2): Mothers against decapentaplegic homolog 2
- SMURF2 (SMAD specific E3 ubiquitin protein ligase 2): E3 ubiquitin-protein ligase SMURF2
